Relations of Homo sapiens BMT2 in Comparative Toxicogenomics Database, through Pathway Commons
This database curates links between chemicals and genes. Its gene-to-gene pairs are inferred by rule, often only because both genes are linked to the same chemical, so the cited papers may not show a direct effect.

BMT2 has its expression controlled by NOG [PMID 27188386].
BMT2 has its state changed by AQP7 [PMID 11972053, 32406909]; AQP9 [PMID 11972053, 19341753, 32406909]; AS3MT [PMID 28537708, 32406909]; CTSL [PMID 23968587, 32406909]; GSTO1 [PMID 16930657, 32406909]; PNP [PMID 12928150, 19248796, 32406909]; SLCO1B1 [PMID 16479312, 32406909].
BMT2 is affected by Lactic Acid [PMID 30851411]; Resveratrol [PMID 23557933]; Silver [PMID 26014281]; Zinc deficiency [PMID 18593933]; acrylamide [PMID 28959563, 32763439]; aflatoxin B1 [PMID 27153756]; aflatoxin M1 [PMID 30928695]; all-trans-retinoic acid [PMID 23724009, 33167477]; aristolochic acid A [PMID 33212167]; arsenite(3-) [PMID 32406909]; cadmium atom [PMID 35301059]; cyclosporin A [PMID 27989131]; dicrotophos [PMID 28302478]; dorsomorphin [PMID 27188386]; formaldehyde [PMID 20655997]; motexafin gadolinium [PMID 16357179]; ozone [PMID 35430440]; quercetin [PMID 21632981]; silicon dioxide [PMID 25895662]; trichostatin A [PMID 26272509, 27188386, 28542535]; urethane [PMID 28818685]; valproic acid [PMID 23179753, 25979313, 28001369, 29154799]; zinc acetate [PMID 16357179].
BMT2 is in a complex with G3BP1.